kleboxymycin biosynthetic gene cluster from Klebsiella oxytoca (MIBiG BGC0001637)

Organism: Klebsiella oxytoca (NCBI taxon 571)
Biosynthetic class: NRPS, Type I
Locus: MF401554.1, positions 1-18579
Annotation: completeness unknown, quality questionable.

Compounds
kleboxymycin

Genes, in cluster order
mfsX (ATJ04402.1; 410 aa, + strand): MFS transporter. predicted role: transport
uvrX (ATJ04403.1; 753 aa, + strand): UvrA-like transporter (ABC). predicted role: transport
hmoX (ATJ04404.1; 504 aa, - strand): anthranilate 3-monooxygenase
adsX (ATJ04405.1; 651 aa, - strand): anthranilate synthase. predicted role: biosynthetic, additional
icmX (ATJ04406.1; 210 aa, - strand): isochorismatase-like family protein. predicted role: biosynthetic, additional
dhbX (ATJ04407.1; 261 aa, - strand): 2,3-DHB dehydrogenase. predicted role: biosynthetic, additional; domain order PKS_KR
aroX (ATJ04408.1; 389 aa, - strand): class-II DAHP synthetase
npsA (ATJ04409.1; 506 aa, + strand): NRPS. predicted role: biosynthetic, additional; domain order AMP-binding
thdA (ATJ04410.1; 76 aa, + strand): truncated NRPS. predicted role: biosynthetic, additional; domain order PCP
npsB (ATJ04411.1; 1456 aa, + strand): NRPS, TomB binding. predicted role: biosynthetic; domain order Condensation_LCL - AMP-binding - PCP - TD
npsC (ATJ04412.1; 130 aa, + strand): polyketide hydroxylase/cyclase
marR (ATJ04413.1; 165 aa, + strand): MarR transciptional regulator. predicted role: regulatory

References: PMID 28972161